Reaction: NADH + 4-aminobutanoate + 2 H(+) = 4-aminobutanal + NAD(+) + H2O
Mass and charge balanced.
Compounds:
- NADH (MNXM10; chebi:57945), C21H27N7O14P2, charge -2, SMILES NC(=O)C1=CN([C@@H]2O[C@H](COP(=O)([O-])OP(=O)([O-])OC[C@H]3O[C@@H](N4C=NC5=C4N=CN=C5N)[C@H](O)[C@@H]3O)[C@@H](O)[C@H]2O)C=CC1
- 4-aminobutanoate (MNXM192; chebi:59888), C4H9NO2, charge 0, SMILES [NH3+]CCCC(=O)[O-]
- H(+) (MNXM1; mnx:PROTON), H, charge 1, SMILES [H+]
- 4-aminobutanal (MNXM422; chebi:58264), C4H10NO, charge 1, SMILES [NH3+]CCCC=O
- NAD(+) (MNXM8; chebi:57540), C21H26N7O14P2, charge -1, SMILES NC(=O)C1=CC=C[N+]([C@@H]2O[C@H](COP(=O)([O-])OP(=O)([O-])OC[C@H]3O[C@@H](N4C=NC5=C4N=CN=C5N)[C@H](O)[C@@H]3O)[C@@H](O)[C@H]2O)=C1
- H2O (WATER; mnx:WATER), H2O, charge 0, SMILES [H]O[H]

The same reaction in each source database:
- BiGG: 4-Aminobutanoate + 2 H+ + Nicotinamide adenine dinucleotide - reduced = 4-Aminobutanal + H2O H2O + Nicotinamide adenine dinucleotide
- KEGG: 4-Aminobutyraldehyde + NAD+ + H2O <=> 4-Aminobutanoate + NADH + H+
- MetaCyc: 4-aminobutanal + NAD+ + H2O => 4-aminobutanoate + NADH + 2 H+
- Rhea: 4-aminobutanal + NAD(+) + H2O = 4-aminobutanoate + NADH + 2 H(+)
- SABIO-RK: NAD+ + H2O + 4-Aminobutanal = NADH + H+ + 4-Aminobutanoate
- ModelSEED: H2O + NAD + 4-Aminobutanal = NADH + 2 H+ + GABA
- VMH: Water + Nicotinamide adenine dinucleotide + 4-Aminobutanal => 2 h + Nicotinamide adenine dinucleotide - reduced + 4-Aminobutanoate

Names: Aminobutyraldehyde dehydrogenase; Aminobutyraldehyde dehydrogenase mitochondrial; 4-aminobutanal:NAD+ 1-oxidoreductase; 4-aminobutyraldehyde:NAD+ oxidoreductase; 1-pyrroline dehydrogenase; 4-aminobutanal dehydrogenase; 4-aminobutyraldehyde dehydrogenase; ABAL dehydrogenase; ABALDH; Aldehyde dehydrogenase; R02549; YdcW; aminobutyraldehyde dehydrogenase; gamma-aminobutyraldehyde dehydroganase; gamma-guanidinobutyraldehyde dehydrogenase (ambiguous); AMINOBUTDEHYDROG-RXN.x; Aldehyde dehydrogenase, mitochondrial 1; U68; aldehyde dehydrogenase (NAD(+))
EC numbers: 1.2.1; 1.2.1.-; 1.2.1.19 (aminobutyraldehyde dehydrogenase); 1.2.1.3 (aldehyde dehydrogenase (NAD(+)))
Source identifiers: BiGG ABUTD, BiGG ABUTDm, KEGG R02549, MetaCyc AMINOBUTDEHYDROG-RXN, Rhea 19105, SABIO-RK 2464, ModelSEED rxn01851, ModelSEED rxn19161, ModelSEED rxn30209, VMH ABUTD, VMH r0549
MetaNetX MNXR95191
